Regulon: SmoR regulon
Species: Silicibacter TM1040
Database: RegPrecise 3
Biological process: Sorbitol utilization; Mannitol utilization
Effector: Sorbitol
Regulator family: LacI
Regulator locus tag: TM1040_0432
Regulog: SmoR - Rhodobacterales
Regulator type: Transcription factor
Size: 7 genes in 2 operons
Method: comparative genomics reconstruction; positions are relative to the first gene's start codon

Regulated operons:
Operon smoR
  Site: AAGTTTGCGCCCGCAAAGTT at -93 (score 5.1)
  smoR (TM1040_0432): Transcriptional regulator for sorbitol and mannitol utilization, LacI family
Operon smoE-smoF-smoG-smoK-smoS-mtlK
  Site: TTCTTTACGCGCGTAAATTT at -89 (score 5.8)
  smoE (TM1040_0431): Various polyols ABC transporter, substrate-binding protein
  smoF (TM1040_0430): Various polyols ABC transporter, inner membrane component 1
  smoG (TM1040_0429): ABC sorbitol/mannitol transporter, inner membrane component 2
  smoK (TM1040_0428): Various polyols ABC transporter, ATP-binding component
  smoS (TM1040_0427): Sorbitol dehydrogenase (EC 1.1.1.14)
  mtlK (TM1040_0426): Mannitol dehydrogenase (EC 1.1.1.67)
